preprotein translocase subunit SecG
KEGG ortholog K03075
Symbol: secG

Pathways
* Quorum sensing (map02024)
* Protein export (map03060)
* Bacterial secretion system (map03070)

Functional classification
* KEGG Orthology (KO) > Brite Hierarchies > Protein families: signaling and cellular processes > Secretion system
* Secretion system > Sec (secretion) system > Prokaryotic Sec-SRP core components

Genes in model organisms
* Escherichia coli K-12 MG1655: secG
* Bacillus subtilis subsp. subtilis 168: secG
* Mycobacterium tuberculosis H37Rv: secG
* Pseudomonas aeruginosa PAO1: secG
* Synechocystis sp. PCC 6803: ycf47

Cross-references
* COG: COG1314
* TC: 3.A.5.1 3.A.5.2

References
* Flower AM. The SecY translocation complex: convergence of genetics and structure. Trends Microbiol 15:203-10 (2007) doi:10.1016/j.tim.2007.03.001
* Bost S et al. Both transmembrane domains of SecG contribute to signal sequence recognition by the Escherichia coli protein export machinery. Mol Microbiol 38:575-87 (2000) doi:10.1046/j.1365-2958.2000.02153.x
